An enzyme

## Reaction
- Hydrolysis of proteins with broad specificity for peptide bonds, but preference for an amino acid bearing a large hydrophobic side chain at the P2 position. Does not accept Val in P1'

The enzyme described above: papain
EC 3.4.22.2
Class: Hydrolases > Acting on peptide bonds (peptidases) > Cysteine endopeptidases
Also called: papayotin; summetrin; velardon; papaine; Papaya peptidase I

## Comment
- Type example of peptidase family C1 from latex of the papaya (Carica papaya) fruit. Inhibited by compound E-64 and proteins of the cystatin family.

## Orthologs
- papain (K06000)

## History
- EC 3.4.22.2 created 1961 as EC 3.4.4.10, transferred 1972 to EC 3.4.22.2, modified 1976, modified 2000

## References
- Kamphuis IG et al. Thiol proteases. Comparative studies based on the high-resolution structures of papain and actinidin, and on amino acid sequence information for cathepsins B and H, and stem bromelain. J Mol Biol 182:317-29 (1985) PMID:3889350
- Menard R and Storer AC. Papain. In: Barrett AJ, Rawlings ND, Woessner JF (eds). Handbook of Proteolytic Enzymes. London: Academic Press; 1998. p. 555-557.
